AMP biosynthesis via de novo pathway in Vanderwaltozyma polyspora (strain ATCC 22028 / DSM 70294 / BCRC 21397 / CBS 2163 / NBRC 10782 / NRRL Y-8283 / UCD 57-17) (Kluyveromyces polysporus)

Class: Purine metabolism

Sub-pathway: AMP from IMP
Step 1 of 2: Adenylosuccinate synthetase, gene Kpol_1054p43, UniProt A7TID0, EC 6.3.4.4
  IMP + L-aspartate + GTP = N(6)-(1,2-dicarboxyethyl)-AMP + GDP + phosphate + 2 H(+) [RHEA:15753]
  Cofactors: Mg(2+)
  Location: Cytoplasm
  Function: Plays an important role in the de novo pathway and in the salvage pathway of purine nucleotide biosynthesis. Catalyzes the first committed step in the biosynthesis of AMP from IMP (By similarity).
  Evidence for the pathway: by sequence model
